# ZNF267 (zinc finger protein 267)

Organism: Homo sapiens
Source: CollecTRI2
Regulator class: DNA-binding transcription factor
Content: signed links from curated resources and from text mining of abstracts (ExTRI2); counts in brackets are statements of an increase or a decrease

Repressed targets (2):
- LARP6 (La ribonucleoprotein 6, translational regulator): ExTRI2; PMID 36691044
- MMP10 (matrix metallopeptidase 10): ExTRI2, HTRI, TRRUST, SIGNOR, DoRothEA_A (0 up, 9 down); PMID 16054593, 15814297

Targets with no sign in the literature, given a negative sign by the database's default rules (1):
- SGMS2 (sphingomyelin synthase 2): ExTRI2; PMID 36691044
